Reaction: Acceptor + Dopaquinone <-> Reduced acceptor + 2-Carboxy-2,3-dihydro-5,6-dihydroxyindole (SABIO-RK)